# PdxQ3 regulon

Organism: Roseovarius nubinhibens ISM
Source: RegPrecise 3
Regulator type: Transcription factor
Size: 1 genes in 1 operons
Method: comparative genomics reconstruction; positions are relative to the first gene's start codon

Regulated operons:
Operon PF07690
  Site: GCTGTCCT-(1)-AGGACAAT-(6)-ATTGTCAT at -91 (score 11.6)
  PF07690 (ISM_17230): putative transporter, major facilitator transporter family

Biological process: Metabolite transport; Pyridoxine/pyridoxal homeostasis
Regulator family: GntR/MocR
Regulator locus tag: ISM_17235
Regulog: PdxQ3 - Rhodobacterales
